Pathway: chorismate biosynthesis
Organism: Aliivibrio fischeri (strain ATCC 700601 / ES114) (Vibrio fischeri)

Class: Metabolic intermediate biosynthesis

Sub-pathway: chorismate from D-erythrose 4-phosphate and phosphoenolpyruvate
Step 2 of 7: 3-dehydroquinate synthase, gene aroB (VF_2291), UniProt Q5E2G0, EC 4.2.3.4
  7-phospho-2-dehydro-3-deoxy-D-arabino-heptonate = 3-dehydroquinate + phosphate [RHEA:21968]
  Cofactors: Co(2+), Zn(2+), NAD(+)
  Location: Cytoplasm
  Evidence for the pathway: by sequence model
Step 4 of 7: Shikimate dehydrogenase (NADP(+)), gene aroE (VF_2535), UniProt Q5E1R6, EC 1.1.1.25
  shikimate + NADP(+) = 3-dehydroshikimate + NADPH + H(+) [RHEA:17737]
  Function: Involved in the biosynthesis of the chorismate, which leads to the biosynthesis of aromatic amino acids. Catalyzes the reversible NADPH linked reduction of 3-dehydroshikimate (DHSA) to yield shikimate (SA).
  Evidence for the pathway: by sequence model
Step 5 of 7: Shikimate kinase, gene aroK (VF_2292), UniProt Q5E2F9, EC 2.7.1.71
  shikimate + ATP = 3-phosphoshikimate + ADP + H(+) [RHEA:13121]
  Cofactors: Mg(2+)
  Location: Cytoplasm
  Function: Catalyzes the specific phosphorylation of the 3-hydroxyl group of shikimic acid using ATP as a cosubstrate.
  Evidence for the pathway: by sequence model
Step 6 of 7: 3-phosphoshikimate 1-carboxyvinyltransferase, gene aroA (VF_1761), UniProt Q5E3Z0, EC 2.5.1.19
  3-phosphoshikimate + phosphoenolpyruvate => 5-O-(1-carboxyvinyl)-3-phosphoshikimate + phosphate [RHEA:21256]
  Location: Cytoplasm
  Evidence for the pathway: by sequence model
Step 7 of 7: Chorismate synthase, gene aroC (VF_1805), UniProt Q5E3U6, EC 4.2.3.5
  5-O-(1-carboxyvinyl)-3-phosphoshikimate = chorismate + phosphate [RHEA:21020]
  Cofactors: FMNH2
  Function: Catalyzes the anti-1,4-elimination of the C-3 phosphate and the C-6 proR hydrogen from 5-enolpyruvylshikimate-3-phosphate (EPSP) to yield chorismate, which is the branch point compound that serves as the starting substrate for the three terminal pathways of aromatic amino acid biosynthesis. This reaction introduces a second double bond into the aromatic ring system.
  Evidence for the pathway: by sequence model
